HJURP (Holliday junction recognition protein)
Signalling relations curated in SPIKE. Organism: Homo sapiens.

Interacts with: IMMT (Y2H) [PMID 16169070]; STT3A (Y2H) [PMID 16169070]